Organism: Homo sapiens
Source: CORUM
Cell line: HEK 293 cells
Purification: anti tag coimmunoprecipitation
Reference: PMID 17872946

Subunits (3):
- DERL1 (derlin 1): Derlin-1
- VCP (valosin containing protein): Transitional endoplasmic reticulum ATPase
- SVIP (small VCP interacting protein): Small VCP/p97-interacting protein

Complex: SVIP-VCP-DERL1 complex
The authors identified SVIP as the first endogenous inhibitor of ERAD (ER-associated degradation) that uses a novel mechanism through inhibiting the assembly of the gp78-p97/VCP-Derlin1 complex. The data suggest that p97/VCP and Derlin1 can form a complex with either gp78 or SVIP. The gp78 complex facilitates ERAD, whereas the SVIP complex inhibits ERAD.
Synonyms: SVIP-p97/VCP-DERL1 complex
Functions: endoplasmic reticulum; endoplasmic reticulum unfolded protein response
